Data on one enzyme class from the literature (BRENDA) (part 1 of 2)
Reaction and mechanism in Arabidopsis thaliana: a (7Z,10Z)-hexadeca-7,10-dienoyl-[glycerolipid] + 2 reduced ferredoxin + O2 + 2 H+ = a (7Z,10Z,13Z)-hexadeca-7,10,13-trienoyl-[glycerolipid] + 2 oxidized ferredoxin + 2 H2O ((1)) [Iba 1993]; a linoleoyl-[glycerolipid] + 2 reduced ferredoxin + O2 + 2 H+ = an alpha-linolenoyl-[glycerolipid] + 2 oxidized ferredoxin + 2 H2O ((2)) [Iba 1993]
Natural substrates and products in Arabidopsis thaliana: a (7Z,10Z)-hexadeca-7,10-dienoyl-[glycerolipid] + 2 reduced ferredoxin [iron-sulfur] cluster + O2 + 2 H+ -> a (7Z,10Z,13Z)-hexadeca-7,10,13-trienoyl-[glycerolipid] + 2 oxidized ferredoxin [iron-sulfur] cluster + 2 H2O [Roman 2015a]; a linoleoyl-[glycerolipid] + 2 reduced ferredoxin [iron-sulfur] cluster + O2 + 2 H+ -> an alpha-linolenoyl-[glycerolipid] + 2 oxidized ferredoxin [iron-sulfur] cluster + 2 H2O [Roman 2015a, Horiguchi 1996]; enzyme FAD8 has a higher selectivity for 18:2 acyl-lipid substrates and a higher preference for lipids other than galactolipids, particularly phosphatidylglycerol, at any of the temperatures studied [Roman 2015a]
Substrates and products in Arabidopsis thaliana: a (7Z,10Z)-hexadeca-7,10-dienoyl-[glycerolipid] + 2 reduced ferredoxin + O2 + 2 H+ -> a (7Z,10Z,13Z)-hexadeca-7,10,13-trienoyl-[glycerolipid] + 2 oxidized ferredoxin + 2 H2O [Iba 1993]; a linoleoyl-[glycerolipid] + 2 reduced ferredoxin + O2 + 2 H+ -> an alpha-linolenoyl-[glycerolipid] + 2 oxidized ferredoxin + 2 H2O [Iba 1993]
Cofactors in Arabidopsis thaliana: Ferredoxin (required) [Roman 2015a]; Ferredoxin [Roman 2015b]
Inhibitors (-) in Arabidopsis thaliana: elevated temperatures lead to decreases in leaf trienoic fatty acid level due to temperature sensitivity of enzyme FAD8 activity [Matsuda 2005]
Function in Arabidopsis thaliana: malfunction (mutations at the fad7 locus of Arabidopsis thaliana cause decreased desaturation of dienoic fatty acids in chloroplast lipids in plants grown at elevated temperatures) [Iba 1993, McConn 1994]; malfunction (in a genetic background that is wild type at the FAD7 locus, the fad8 mutation has no detedable effed on overall leaf fatty acid composition irrespective of the temperature at which plants are grown. However, fatty acid analyses of individual leaf lipids reveales small decreases in the levels of 18:3 in two chloroplast lipids. In fad8 plants grown at 22°C, phosphatidylglycerol contains 22.5% 18:3 compared with 33.5% in wild type Arabidopsis) [McConn 1994]; elevated temperatures lead to decreases in leaf trienoic fatty acid level due to temperature sensitivity of enzyme FAD8 activity, the C-terminal region of FAD8 desaturase is essential for destabilization at high temperature (22°C). The C-terminal coding region of FAD8 is sufficient to suppress the accumulation of plastidial omega-3 desaturase protein at high temperature, overview [Matsuda 2005]; malfunction (a fad8 mutant shows no significant changes in its fatty acid profile at a control (22°C) temperature, while at lower temperature (15°C) the mutant shows a phenotype, leaf lipid analysis, overview) [Roman 2015a]; malfunction (mutant fad7i maintains 74% of 18:3 production with respect to Col-0 while only 23% of 16:3 synthesis is maintained in this mutant. The fad7/fad8 double mutant also shows a considerable reduction in trienoic fatty acids, particularly in 16:3, which is undetectable. After disruption of the AtFAD7 gene, enzyme FAD8 enzymatic activity is able to maintain, at least partially (43.7%), the amount of 18:3 and to a much lesser extent that of 16:3 (23.2%) at 22°C) [Roman 2015a]; FAD8-YFP over-expressing lines show a specific increase in 18:3 fatty acids at 22°C. Residue 103 is part of the first His box essential for desaturase function [Roman 2015a]; physiological function (plastidial omega-3 desaturases FAD7 and FAD8 are major contributors to trienoic fatty acid biosynthesis in the leaves of Arabidopsis thaliana plants. Enzyme FAD8 partially compensates the disruption of the AtFAD7 gene at 22°C) [Roman 2015a]; physiological function (plastidial omega-3 desaturases FAD7 and FAD8 are major contributors to trienoic fatty acid biosynthesis in the leaves of Arabidopsis thaliana plants. Enzyme FAD8 partially compensates the disruption of the AtFAD7 gene at 22°C, indicating that enzyme FAD8 is active at this growth temperature, contrasting to previous observations that circumscribe the FAD8 activity at low temperatures) [Roman 2015a]
Function in Arabidopsis thaliana: wounding changes the spatial expression pattern of the FAD7 gene [Nishiuchi 1997]; physiological function (the plastidial omega-3 fatty acid desaturase FAD7 catalyzes the desaturation of dienoic fatty acids in membrane lipids) [Nishiuchi 1997]; ectopic overexpression of FAD8 induces an increased ratio mainly in the plastidic lipids. Overexpression of FAD8 leads to increased tolerance to osmotic stress (imposed by two different agents, PEG 8000 and sorbitol) and decreased tolerance to heat stress (35°C), at both cellular and whole-plant levels. FAD8-overexpressing plants can regain growth after withholding water for a duration that severely impaires the ability of wild-type plants to recover from the stress. Fatty acid composition of leaf polar lipids of wild-type and transgenic plants, overview [Zhang 2005]; malfunction (in contrast to avirulent petiole exudates from wild-type plants, avirulent petiole exudates from fad7, sfd1 and sfd2 mutants are unable to activate systemic acquired resistance when applied to wild-type plants. The SAR-inducing activity is reconstituted by mixing avirulent petiole exudates collected from fad7 and sfd1 with avirulent petiole exudate from the SAR-deficient dir1 mutant) [Chaturvedi 2008]; physiological function (FAD7-synthesized lipids provide fatty acids for synthesis of jasmonic acid. Petiole exudates collected from Arabidopsis leaves inoculated with an avirulent Pseudomonas syringae strain promote systemic acquired resistance, SAR, when applied to Arabidopsis thaliana. Arabidopsis fatty acid desaturase7, suppressor of fatty acid desaturase deficiency 1 (SFD1), and SFD2 genes are required for accumulation of the SAR-inducing activity. Jasmonic acid and methyljasmonic acid with avirulent petiole exudate from fad7 and sfd1 does not reconstitute the SAR-inducing activity. A plastid glycerolipid-dependent factor is required in avirulent petiole exudate along with the DIR1-encoded lipid transfer protein for long-distance signaling in systemic acquired resistance) [Chaturvedi 2008]; increased levels of trienoic fatty acids in genetically engineered plants enhance cold tolerance [Kodama 1994]; physiological function (the role of fad8 is to provide increased omega3 desaturase activity in plants that are exposed to low growth temperature) [Gibson 1994]; malfunction (comparison of trienoic fatty acid levels in wild-type and fad7 mutant leaves, an increase occurs in the wild-type at 15-26°C during maturation mainly due to galactolipids enriched in plastid membranes, while in mutant leaves at 26°C the levels decrease with leaf maturation, overview) [Horiguchi 1996]
Function in Arabidopsis thaliana: physiological function (role of omega-3 fatty acid desaturases in the positive regulation of the level of trienoic fatty acids during leaf cell maturation) [Horiguchi 1996]; malfunction (leaf lipid analysis of the Arabidopsis omega-3 desaturase fad7 mutant line at growth temperature of 22°C, overview. Disruption of the AtFAD7 gene in fad7i mutant results in a reduction of TAs with an 18:3 content of 29.6% and an even more reduced content of 16:3 down to 2%. Mutant fad7i maintains 74% of 18:3 production with respect to wild-type Col-0 while only 23% of 16:3 synthesis is maintained in the mutant) [Roman 2015b]; physiological function (plastidial omega-3 desaturase FAD7 is a major contributor to trienoic fatty acid biosynthesis in the leaves of Arabidopsis thaliana plants. Differences in the mechanism controlling AtFAD7 and AtFAD8 gene expression at different temperatures, the function of both plastidial omega-3 desaturases is coordinated in a non-redundant manner) [Roman 2015b]
Expression in Arabidopsis thaliana: up-regulated (induced by low temperature) [McConn 1994]; temperature-sensitive FAD8 expression [Matsuda 2005]; up-regulated (wounding induces the enzyme expression in leaves and roots. The enzyme FAD8 is induced by cold temperatures below 20°C) [Nishiuchi 1998]; up-regulated (wounding induces the FAD7 enzyme expression in leaves and roots. Light-responsive gene fad7 shows light-induced accumulation in rosette leaves) [Nishiuchi 1998]; down-regulated (in unwounded plants, exogenously applied methyl jasmonate activates the FAD7 promoter in roots, whereas it represses FAD7 promoter activity in leaves) [Nishiuchi 1997]; up-regulated (activation of the FAD7 promoter by local wounding treatments. Wounding induces the expression of the FAD7 gene in rosette leaves (2fold), stems (29fold), and roots(10fold). Significant induction by wounding is observed in the overall tissues of stems and includes trichomes, the epidermis, cortex, vascular system, and the pith of the parenchyma. Strong promoter activity is found preferentially in the vascular tissues of wounded roots. Wound activation of the FAD7 promoter in roots occurs via the octadecanoid pathway, inhibitors salicylic acid and n-propyl gallate strongly suppress the wound activation of the FAD7 promoter in roots but not in leaves or stems. Light attenuates the wound-inducing activity of the FAD7 promoter in roots, although in unwounded roots, illumination does not affect the expression of the FAD7 gene. In unwounded plants, exogenously applied methyl jasmonate activates the FAD7 promoter in roots, whereas it represses FAD7 promoter activity in leaves) [Nishiuchi 1997]; up-regulated (the steady-state level of fad8 mRNA is strongly increased in plants grown at low temperature) [Gibson 1994]
Localisation in Arabidopsis thaliana: chloroplast [Iba 1993, McConn 1994, Matsuda 2005, Nishiuchi 1997, Zhang 2005, Chaturvedi 2008, Kodama 1994]; chloroplast membrane [Nishiuchi 1998, Horiguchi 1996]; chloroplast envelope (enzymes FAD8 and FAD7 might be located in close vicinity in the envelope membrane) [Roman 2015a]; membrane [Roman 2015a]; localization study of recombinantly expressed fluorescence-tagged enzymes, overview [Roman 2015a]; chloroplast membrane (membrane-associated) [Gibson 1994]; chloroplast envelope [Roman 2015b]; membrane (enzymes FAD8 and FAD7 might be located in close vicinity in the envelope membrane) [Roman 2015b]
Source tissue in Arabidopsis thaliana: leaf [McConn 1994, Matsuda 2005, Nishiuchi 1998, Roman 2015a, Nishiuchi 1997, Zhang 2005, Chaturvedi 2008, Kodama 1994, Gibson 1994, Roman 2015b]; tissue-specific expression [Nishiuchi 1998]; root [Nishiuchi 1998, Zhang 2005]; petiole [Chaturvedi 2008]; seedling [Kodama 1994]; leaf (enzyme levels increase during growth and maturation at 15-26°C) [Horiguchi 1996]
Variants in Arabidopsis thaliana: construction of a fad7/fad8 double mutant with reduced overall levels of trienoic fatty acids in leaf tissues. A series of FAD7-FAD8 chimeric genes, each encoding a functional plastidial omega-3 desaturase, are introduced into the Arabidopsis thaliana fad7/fad8 double mutant, structures, overview. All transformants show an unaltered temperature response, and none of the transformants exhibit an exceptional phenotype [Matsuda 2005]; the fad7-1 mutant JB101 is deficient of plastid omega-3 desaturase FAD7 enzyme activity, the defect is due to mRNA destabilization, not deregulation [Kusumi 1998]; C103Y (mutation occuring in the fad3 fad7 fad8 triple mutant) [Roman 2015a]; construction of a tandem T-DNA FAD7 insertion omega-3 desaturase mutant line SALK_147096C/fad7i. Construction of double fad7/fad8 and triple fad3/fad7/fad8 mutants. Fatty acid composition of total leaf lipids from wild-type and the different mutant lines grown at 22°C, overview. Mutant fad7i maintains 74% of 18:3 production with respect to Col-0 while only 23% of 16:3 synthesis is maintained in this mutant. The fad7/fad8 double mutant also shows a considerable reduction in trienoic fatty acids, particularly in 16:3, which is undetectable [Roman 2015a]; construction of a tandem T-DNA FAD8 insertion omega-3 desaturase mutant line SALK_093590 with no phenotype at 22°C. Construction of double fad7/fad8 and triple fad3/fad7/fad8 mutants. FAD8-YFP overexpressing lines show a specific increase in 18:3 fatty acids at 22°C. Fatty acid composition of total leaf lipids from wild-type and the different mutant lines grown at 22°C, overview. Disruption of the AtFAD8 gene in mutant fad8i results in trienoic fatty acid levels almost similar to those from wild-type Col-0. The fad7/fad8 double mutant also shows a considerable reduction in trienoic fatty acids, particularly in 16:3, which is undetectable [Roman 2015a]; recombinant overexpression of FAD8 increases tolerance to drought in tobacco plants and to osmotic stress in cultured cells. Ectopic overexpression of FAD8 induces an increased ratio mainly in the plastidic lipids [Zhang 2005]; constitutive expression of the fad8 cDNA in transgenic plants of a fad7 mutant JBl01, via Agrobacterium turnefaciens C58 (pGV3101) containing plasmid pBI/fad8 or pBIl2l, results in genetic complementation of the mutation, indicating that the fad7 and fad8 gene products are functionally equivalent. Expression of the fad8 cDNA in transgenic plants often results in the co-suppression of both the endogenous fad7 and fad8 genes in spite of the fact that these two genes share only about 75% nucleotide identity [Gibson 1994]
Variants in Arabidopsis thaliana: W149stop (the fads-1 mutation creates a premature stop codon 149 amino acids from the N-terminal end of the fad8 open reading frame, the mutation results in a complete loss of fad8 activity) [Gibson 1994]; generation of the fad7 knockout mutant line JB101 [Horiguchi 1996]; construction of a insertional mutant fad7i (SALK_147096C) inactivation mutant of FAD7, analysis of the fatty acid composition of the fad7i mutant shows compensatory responses at the TA level as a result of inactivation of the FAD7 gene, absence of AtFAD7 transcript in the mutant. Contruction of a fad7/fad8 double knockout mutant. Given the strong reduction (70%) in 18:3 content observed in the fad7/fad8 double mutant, in mutant fad7i after disruption of the AtFAD7 gene, FAD8 enzymatic activity is able to maintain, at least partially (43.7%), the amount of 18:3 and to a much lesser extent that of 16:3 (23.2%) at 22°C. Mutant genotypes and phenotypes, overview. Temperature-dependent expression levels. Disruption of the AtFAD7 gene in the insertion mutant does not result in significant changes in the transcript levels of FAD7 [Roman 2015b]
Subunits in Arabidopsis thaliana: x * 51172, calculated from sequence [Iba 1993]; x * 50134, sequence calculation [Gibson 1994]
Molecular weight in Arabidopsis thaliana: 51172 Da (x * 51172, calculated from sequence) [Iba 1993]; 50134 Da (x * 50134, sequence calculation) [Gibson 1994]
Temperature range in Arabidopsis thaliana: elevated temperatures lead to decreases in leaf trienoic fatty acid level due to temperature sensitivity of enzyme FAD8 activity [Matsuda 2005]; 8-30 °C (active at) [Roman 2015a]
Cloning in Arabidopsis thaliana: gene fad7, expression of wild-type and chimeric mutant enzymes with or without a c-Myc epitope tag in transgenic Arabidopsis thaliana plants [Matsuda 2005]; gene fad8, expression of wild-type and chimeric mutant enzymes with or without a c-Myc epitope tag in transgenic Arabidopsis thaliana plants [Matsuda 2005]; gene fad7, the promoter sequence of gene fad7 contains several short sequence cis-elements and the -825 bp regulatory region, analysis, overview [Nishiuchi 1998]; gene fad7, enzyme expression analysis, recombinant expression of fad7 in wild-type Rschew ecotype WF11 cell line and enzyme-deficient mutant cell line SH10 derived from JB101/Col-0 [Kusumi 1998]; gene FAD7, DNA and amino acid sequence determination and analysis, genotyping of wild-type and mutants [Roman 2015a]; gene FAD8, DNA and amino acid sequence determination and analysis, genotyping of wild-type and mutants. Recombinant expression of AtFAD8-YFP fusion protein in stable transgenic Arabidopsis thaliana lines and transiently in Nicotinana benthamiana leaves, overexpression of YFP-tagged fad8 in Arabidosis thaliana results in increased 18:3 trienoic fatty acid levels in phospholipids but not in galactolipids [Roman 2015a]; gene FAD7, expression of the -825 Arabidopsis FAD7 promoter-P-glucuronidase fusion gene in Nicotiana tabacum cv. W38 [Nishiuchi 1997]; gene fad8, recombinant expression in Nicotiana tabacum BY-2 cells and in transgenic tobacco plants via Agrobacterium-mediated transformation. Co-expression of Arabidopsis thaliana FAD8 and Brassica napus FAD3, EC 1.14.19.25, under the control of the 35S CaMV promoter leads to increase in 18:3, which is compensated mainly by the decrease in 18:2, but is also accompanied by a decrease in oleic acid (18:1). Additionally, there is a small but significant decrease in stearic acid (18:0) which seems to be compensated by an increase in palmitic acid (16:0). In the BY-2-FAD8 cells, the ratio of 18:3 to 18:2 is about twofold higher than that in the BY-2 cells. Fatty acid composition of leaf polar lipids of wild-type and transgenic plants, overview [Zhang 2005]; gene fad7 [Chaturvedi 2008]; gene fad7, recombinant expression in Nicotiana tabacum cv. SR1 leaves, that contain increased levels of 16:3 and 18:3 fatty acids, and correspondingly decreased levels of their precursors, hexadecadienoic and linoleic acids, via using Agrobacterium tumefaciens C58ClRif (pGV2280) containing the plasmid pTiDES7 or p501-17. The expression of FAD7 leads to reduced suppression of leaf growth at 1°C compared to wild-type plants. The low-temperature-induced chlorosis is also much reduced in the plants transformed with the fad7 gene. Control growth at 25°C [Kodama 1994]
Cloning in Arabidopsis thaliana: gene fad7, DNA and amino acid sequence determination and analysis using gene fad3 as template. The fad7 and fad8 gene products are functionally equivalent, although the two genes share only about 75% nucleotide identity [Gibson 1994]; gene fad8, DNA and amino acid sequence determination and analysis using gene fad3 as template, constitutive expression of the fad8 cDNA in transgenic plants of a fad7 mutant JBl01, via Agrobacterium turnefaciens C58 (pGV3101) containing plasmid pBI/fad8 or pBIl2l, results in genetic complementation of the mutation, indicating that the fad7 and fad8 gene products are functionally equivalent. Expression of the fad8 cDNA in transgenic plants often results in the co-suppression of both the endogenous fad7 and fad8 genes in spite of the fact that these two genes share only about 75% nucleotide identity [Gibson 1994]
Application in Arabidopsis thaliana: agriculture (potential of exploiting FAD overexpression as a tool to ameliorate drought tolerance in plants) [Zhang 2005]; biotechnology (potential of exploiting FAD overexpression as a tool to ameliorate drought tolerance in plants) [Zhang 2005]
Natural substrates and products in Camellia sinensis: alpha-linoleoyl-[glycerolipid] + 2 reduced ferredoxin [iron-sulfur] cluster + O2 + 2 H+ -> alpha-linolenoyl-[glycerolipid] + 2 oxidized ferredoxin [iron-sulfur] cluster + 2 H2O [Ma 2014]
Cofactors in Camellia sinensis: Ferredoxin [Ma 2014]
Function in Camellia sinensis: physiological function (the plastidial omega-3-fatty acid desaturases CsFAD7 and CsFAD8 are both responsive to abiotic stress signals, but they may play very different roles during stress tolerance in tea plants) [Ma 2014]
Expression in Camellia sinensis: down-regulated (at 4°C, the transcript level of CsFAD7 decreases significantly 1 h after the stress and then recovers. After 6 h, the expression level is of CsFAD7 remains at levels below the control (0 h) until 48 h, at -5°C, CsFAD7 decreases significantly and then remains stable until 48 h) [Ma 2014]; down-regulated (at 4°C, the transcript level of CsFAD8 decreases significantly 1 h after the stress and then recovers. After 6 h, the expression level of FAD8 is higher than the control at 24 h, at -5°C, CsFAD8 expression decreases significantly and then remains stable until 48 h) [Ma 2014]; up-regulated (wounding and abscisic acid induce the enzyme) [Ma 2014]; up-regulated (wounding and abscisic acid induce the enzyme rapidly, while the expression drops below control afterwards) [Ma 2014]
Localisation in Camellia sinensis: chloroplast [Ma 2014]
Source tissue in Camellia sinensis: leaf [Ma 2014]; tissue-specific analysis of fatty acid patterns, overview. Enzyme FAD7 is detected in all vegetative tissues, and more abundant in the shoots and mature leaves, which are rich in chlorophyll, expression patterns [Ma 2014]; tissue-specific analysis of fatty acid patterns, overview. Enzyme FAD8 is detected in all vegetative tissues, and more abundant in the shoots and mature leaves, which are rich in chlorophyll, expression patterns [Ma 2014]
Subunits in Camellia sinensis: x * 50100, about, sequence calculation [Ma 2014]; x * 51500, about, sequence calculation [Ma 2014]
pI in Camellia sinensis: 8.1 (sequence calculation) [Ma 2014]; 8.9 (sequence calculation) [Ma 2014]
Cloning in Camellia sinensis: gene fad7, DNA and amino acid sequence determination and analysis, sequence comparisons,quantitative real-time PCR enzyme expression analysis, phylogenetic analysis [Ma 2014]; gene fad8, DNA and amino acid sequence determination and analysis, sequence comparisons,quantitative real-time PCR enzyme expression analysis, phylogenetic analysis [Ma 2014]
Substrates and products in Helianthus annuus: a linoleoyl-[glycerolipid] + 2 reduced ferredoxin + O2 + 2 H+ -> an alpha-linolenoyl-[glycerolipid] + 2 oxidized ferredoxin + 2 H2O ((9Z,12Z)-octadeca-9,12-dienoyl-[glycerolipid] i.e. linoleoyl-[glycerolipid]; product: (9Z,12Z,15Z)-octadeca-9,12,15-trienoyl-[glycerolipid] i.e. alpha-linolenoyl-[glycerolipid]) [Venegas-Caleron 2006]
Cofactors in Helianthus annuus: Ferredoxin (required for activity in the chloroplasts, ferredoxin is required for recombinantly expressed HaFAD7 activity but not for protein stability and accumulation in yeast) [Venegas-Caleron 2010]
Localisation in Helianthus annuus: chloroplast [Venegas-Caleron 2006]; chloroplast membrane [Venegas-Caleron 2010]
Source tissue in Helianthus annuus: cotyledon [Venegas-Caleron 2006]; leaf [Venegas-Caleron 2006]; no or little expression is detected in mature seeds, roots and stems [Venegas-Caleron 2006]; root (low expression level) [Venegas-Caleron 2006]
Variants in Helianthus annuus: the removal of the plastidial transit peptide and the incorporation of a KKNL motif to the C-terminus of HaFAD7 increases the activity by 10fold compared to the native protein. N-terminal fusion of transmembrane-domains from either the Saccharomyces cerevisiae microsomal ELO3, (a type III signal anchor domain), or FAE1, an endoplasmic reticulum membrane anchoring domain, results in moderate increases in enzyme activity. Fusing a hemagglutinin epitope tag upstream of an endogenous C-terminal KEK motif results in a significant loss of activity compared to the un-tagged construct, indicating that the endogenous KEK C-terminal di-lysine motif is capable of directing in yeast the ER-retention of this normally plastidial-located protein [Venegas-Caleron 2010]
Subunits in Helianthus annuus: x * 50800, calculated from sequence. The proteolytic processing of the prepeptide would produce a 392 amino acid protein with a molecular mass of around 452000 Da [Venegas-Caleron 2006]
Molecular weight in Helianthus annuus: 50800 Da (x * 50800, calculated from sequence. The proteolytic processing of the prepeptide would produce a 392 amino acid protein with a molecular mass of around 452000 Da) [Venegas-Caleron 2006]
pI in Helianthus annuus: 8.06 (calculated from sequence. The proteolytic processing of the prepeptide would produce a 392 amino acid protein with a pI of 7.3) [Venegas-Caleron 2006]
Cloning in Helianthus annuus: heterologous expression in Synechocystis sp. PCC 6803 [Venegas-Caleron 2006]; gene fad7, sequence comparison with FAD3, recombinant expression in Saccharomyces cerevisiae strain W303-1A, plastidial omega3-fatty acid desaturase contains the signalling determinants required for targeting to, and retention in, the endoplasmic reticulum membrane in Saccharomyces cerevisiae but requires co-expressed ferredoxin for activity. Heterologous enzyme expression in yeast shows low activity in contrast to similar expression of microsomal FAD3 omega 3-desaturases. Expression of enzyme variants N-terminally tagged with HA, and/or anchor domains ELO or FAE, and containing a KKNL motif at the C-terminus. Deletion of the endogenous KEK C-terminal motif results in dramatically reduced accumulation of FAD7-HA. Coexpression of ferredoxin [Venegas-Caleron 2010]

Enzyme: EC 1.14.19.35: sn-2 acyl-lipid omega-3 desaturase (ferredoxin).
Synonyms: 16:2/18:2 desaturase, acyl-lipid omega-3 desaturase, FAD7, FAD7 omega 3-desaturase, FAD8, fatty acid desaturase 7, fatty acid desaturase7, GmFAD7, HaFAD7, HvFAD7, omega-3 desaturase, omega-3 fatty acid desaturase, omega-3 fatty acid desaturase gene, omega3 fatty acid desaturase, omega3-fatty acid desaturase, plastid omega-3 desaturase
MetaCyc pathways: (7Z,10Z,13Z)-hexadecatrienoate biosynthesis; alpha-linolenate biosynthesis I (plants and red algae); glycolipid desaturation; phospholipid desaturation
Protein in Arabidopsis thaliana: FAD7 (P46310) [Iba 1993, Roman 2015b]; FAD7 (P46310), FAD8 (P48622) [McConn 1994]; FAD7 (P46310), FAD8 (P48622) (FAD7 (P46310): gene fad7; FAD8 (P48622): gene FAD8) [Matsuda 2005, Nishiuchi 1998, Roman 2015a, Gibson 1994]; FAD7 (P46310) (gene fad7) [Kusumi 1998, Nishiuchi 1997, Chaturvedi 2008, Kodama 1994, Horiguchi 1996]; FAD8 (P48622) (gene FAD8) [Zhang 2005]
Names used in Arabidopsis thaliana: FAD7 [Iba 1993, McConn 1994, Matsuda 2005, Nishiuchi 1998, Roman 2015a, Nishiuchi 1997, Chaturvedi 2008, Kodama 1994, Gibson 1994, Roman 2015b]; omega-3 fatty acid desaturase (ambiguous) [Iba 1993, McConn 1994]; 16:2/18:2 desaturase [McConn 1994]; FAD8 [McConn 1994, Matsuda 2005, Nishiuchi 1998, Roman 2015a, Zhang 2005, Gibson 1994]; omega-3 desaturase [Matsuda 2005, Roman 2015a, Gibson 1994]; omega-3 fatty acid desaturase [Nishiuchi 1998, Kodama 1994, Horiguchi 1996]; plastid omega-3 desaturase [Kusumi 1998]; omega-3 fatty acid desaturase gene [Nishiuchi 1997]; fatty acid desaturase7 [Chaturvedi 2008]; omega3-fatty acid desaturase [Chaturvedi 2008]; plastidial FAD7 omega-3 desaturase [Roman 2015b]; plastidial omega-3 desaturase [Roman 2015b]; sn-2 acyl-lipid omega-3 desaturase (ferredoxin) (UniProt) [Roman 2015b]
Protein in Camellia sinensis: FAD7 (L0GGK2), FAD8 (S5GIT3) (FAD7 (L0GGK2): cv. Longjing43; FAD8 (S5GIT3): cv. Longjing43) [Ma 2014]
Names used in Camellia sinensis: FAD7 [Ma 2014]; FAD8 [Ma 2014]; omega-3 fatty acid desaturase [Ma 2014]; plastidial omega-3 desaturase [Ma 2014]
Protein in Helianthus annuus: FAD7 (Q56VS4) [Venegas-Caleron 2006]; FAD7 (Q56VS4) (gene fad7) [Venegas-Caleron 2010]
Names used in Helianthus annuus: acyl-lipid omega-3 desaturase [Venegas-Caleron 2006]; HvFAD7 [Venegas-Caleron 2006]; omega-3 desaturase (ambiguous) [Venegas-Caleron 2006]; FAD7 omega 3-desaturase [Venegas-Caleron 2010]; HaFAD7 [Venegas-Caleron 2010]

References:
[Iba 1993] Iba, K.; Gibson, S.; Nishiuchi, T.; Fuse, T.; Nishimura, M.; Arondel, V.; Hugly, S.; Somerville, C. A gene encoding a chloroplast omega-3 fatty acid desaturase complements alterations in fatty acid desaturation and chloroplast copy number of the fad7 mutant of Arabidopsis thaliana (1993), J. Biol. Chem., 268, 24099-24105.
[Venegas-Caleron 2006] Venegas-Caleron, M.; Muro-Pastor, A.M.; Garces, R.; Martinez-Force, E. Functional characterization of a plastidial omega-3 desaturase from sunflower (Helianthus annuus) in cyanobacteria (2006), Plant Physiol. Biochem., 44, 517-525.
[McConn 1994] McConn, M.; Hugly, S.; Browse, J.; Somerville, C. A Mutation at the fad8 locus of Arabidopsis identifies a second chloroplast [omega]-3 desaturase (1994), Plant Physiol., 106, 1609-1614.
[Matsuda 2005] Matsuda, O.; Sakamoto, H.; Hashimoto, T.; Iba, K. A temperature-sensitive mechanism that regulates post-translational stability of a plastidial omega-3 fatty acid desaturase (FAD8) in Arabidopsis leaf tissues (2005), J. Biol. Chem., 280, 3597-3604.
[Nishiuchi 1998] Nishiuchi, T.; Iba, K. Roles of plastid omega-3 fatty acid desaturases in defense response of higher plants (1998), J. Plant Res., 111, 481-486.
[Kusumi 1998] Kusumi, J.; Iba, K. Characterization of a nonsense mutation in FAD7, the gene which encodes DELTA-3 desaturase in Arabidopsis thaliana (1998), J. Plant Res., 111, 87-91.
[Roman 2015a] Roman, A.; Hernandez, M.L.; Soria-Garcia, A.; Lopez-Gomollon, S.; Lagunas, B.; Picorel, R.; Martinez-Rivas, J.M.; Alfonso, M. Non-redundant contribution of the plastidial FAD8 omega-3 desaturase to glycerolipid unsaturation at different temperatures in Arabidopsis (2015), Mol. Plant, 8, 1599-1611.
[Venegas-Caleron 2010] Venegas-Caleron, M.; Beaudoin, F.; Garces, R.; Napier, J.A.; Martinez-Force, E. The sunflower plastidial omega3-fatty acid desaturase (HaFAD7) contains the signalling determinants required for targeting to, and retention in, the endoplasmic reticulum membrane in yeast but requires co-expressed ferredoxin for activity (2010), Phytochemistry, 71, 1050-1058.
[Nishiuchi 1997] Nishiuchi, T.; Hamada, T.; Kodama, H.; Iba, K. Wounding changes the spatial expression pattern of the arabidopsis plastid omega-3 fatty acid desaturase gene (FAD7) through different signal transduction pathways (1997), Plant Cell, 9, 1701-1712.
[Zhang 2005] Zhang, M.; Barg, R.; Yin, M.; Gueta-Dahan, Y.; Leikin-Frenkel, A.; Salts, Y.; Shabtai, S.; Ben-Hayyim, G. Modulated fatty acid desaturation via overexpression of two distinct omega-3 desaturases differentially alters tolerance to various abiotic stresses in transgenic tobacco cells and plants (2005), Plant J., 44, 361-371.
[Chaturvedi 2008] Chaturvedi, R.; Krothapalli, K.; Makandar, R.; Nandi, A.; Sparks, A.A.; Roth, M.R.; Welti, R.; Shah, J. Plastid omega3-fatty acid desaturase-dependent accumulation of a systemic acquired resistance inducing activity in petiole exudates of Arabidopsis thaliana is independent of jasmonic acid (2008), Plant J., 54, 106-117.
[Kodama 1994] Kodama, H.; Hamada, T.; Horiguchi, G.; Nishimura, M.; Iba, K. Genetic enhancement of cold tolerance by expression of a gene for chloroplast omega-3 fatty acid desaturase in transgenic tobacco (1994), Plant Physiol., 105, 601-605.
[Gibson 1994] Gibson, S.; Arondel, V.; Iba, K.; Somerville, C. Cloning of a temperature-regulated gene encoding a chloroplast omega-3 desaturase from Arabidopsis thaliana (1994), Plant Physiol., 106, 1615-1621.
[Horiguchi 1996] Horiguchi, G.; Kodama, H.; Nishimura, M.; Iba, K. Role of omega-3 fatty acid desaturases in the regulation of the level of trienoic fatty acids during leaf cell maturation (1996), Planta, 199, 439-442.
[Ma 2014] Ma, Q.; You, E.; Wang, J.; Wang, Y.; Ding, Z. Isolation and expression of CsFAD7 and CsFAD8, two genes encoding omega-3 fatty acid desaturase from Camellia sinensis (2014), Acta Physiol. Plant., 36, 2345-2352 .
[Roman 2015b] Roman, A.; Hernandez, M.L.; Soria-Garcia, A.; Lopez-Gomollon, S.; Lagunas, B.; Picorel, R.; Martinez-Rivas, J.M.; Alfonso, M. Non-redundant contribution of the plastidial FAD8 omega-3 desaturase to glycerolipid unsaturation at different temperatures in Arabidopsis (2015), Mol. Plant, 8, 1599-1611 .